Triple selectivity control in the photoenzyme GkOYE-G7
Molecular
Origins of Simultaneous Chemo‑, Enantio‑,
and Substrate Selectivity in Non-Natural Photoenzymatic Radical Reactions. Felipe Curtolo, et al. J Am Chem Soc. 2025 Oct 30;147(45). PMC12616699, F1

Triple selectivity control in the photoenzyme GkOYE-G7. (a) General reaction scheme for the C-alkylation of nitroalkanes with α-halo carbonyl compounds catalyzed by GkOYE-G7 under cyan light irradiation. Computational models employed substrates 1 (R1 = Me, R2 = Bn) and 2 (X = Cl, Y = N­(CH3)2). (b) Overview of the three selectivity challenges addressed in this work. Substrate selectivity: The enzyme accepts the 2-chloro-N,N-dimethylacetamide substrate (left) but rejects some amide and ester variants (top, red X’s). Chemoselectivity: Among possible radical pathways, GkOYE-G7 favors C-alkylation over cross-electrophile coupling (XEC, red X). Enantioselectivity: The reaction produces predominantly the (R)-configured product with high selectivity (96:4 er)
